WZB117
Homo sapiens, Comparative Toxicogenomics Database, MeSH C576807

Interactions in context:
- WZB117 inhibits the reaction [4,6-dimorpholino-N-(4-nitrophenyl)-1,3,5-triazin-2-amine promotes the reaction [sodium arsenite results in increased expression of CCND1 protein]] (PMID 38977090)
- WZB117 inhibits the reaction [roxadustat promotes the reaction [sodium arsenite results in increased expression of CCND1 protein]] (PMID 38977090)
- WZB117 inhibits the reaction [sodium arsenite results in increased expression of CCND1 protein] (PMID 38977090)
- WZB117 inhibits the reaction [4,6-dimorpholino-N-(4-nitrophenyl)-1,3,5-triazin-2-amine promotes the reaction [sodium arsenite results in decreased expression of CDH1 protein]] (PMID 38977090)
- WZB117 inhibits the reaction [roxadustat promotes the reaction [sodium arsenite results in decreased expression of CDH1 protein]] (PMID 38977090)
- WZB117 inhibits the reaction [sodium arsenite results in decreased expression of CDH1 protein] (PMID 38977090)
- WZB117 inhibits the reaction [sodium arsenite results in increased phosphorylation of EIF4EBP1 protein] (PMID 38977090)
- WZB117 inhibits the reaction [sodium arsenite results in increased expression of HIF1A protein] (PMID 38977090)
- WZB117 inhibits the reaction [sodium arsenite results in increased phosphorylation of MTOR protein] (PMID 38977090)
- WZB117 inhibits the reaction [4,6-dimorpholino-N-(4-nitrophenyl)-1,3,5-triazin-2-amine promotes the reaction [sodium arsenite results in increased expression of PCNA protein]] (PMID 38977090)
- WZB117 inhibits the reaction [roxadustat promotes the reaction [sodium arsenite results in increased expression of PCNA protein]] (PMID 38977090)
- WZB117 inhibits the reaction [sodium arsenite results in increased expression of PCNA protein] (PMID 38977090)
- WZB117 inhibits the reaction [sodium arsenite results in increased phosphorylation of RPS6KB1 protein] (PMID 38977090)
- WZB117 inhibits the reaction [SLC2A1 protein results in increased uptake of 2-(N-(7-nitrobenz-2-oxa-1,3-diazol-4-yl)amino)-2-deoxyglucose] (PMID 36870413)
- WZB117 inhibits the reaction [4,6-dimorpholino-N-(4-nitrophenyl)-1,3,5-triazin-2-amine promotes the reaction [sodium arsenite results in increased expression of SNAI1 protein]] (PMID 38977090)
- WZB117 inhibits the reaction [roxadustat promotes the reaction [sodium arsenite results in increased expression of SNAI1 protein]] (PMID 38977090)
- WZB117 inhibits the reaction [sodium arsenite results in increased expression of SNAI1 protein] (PMID 38977090)
- WZB117 inhibits the reaction [4,6-dimorpholino-N-(4-nitrophenyl)-1,3,5-triazin-2-amine promotes the reaction [sodium arsenite results in increased expression of TWIST1 protein]] (PMID 38977090)
- WZB117 inhibits the reaction [roxadustat promotes the reaction [sodium arsenite results in increased expression of TWIST1 protein]] (PMID 38977090)
- WZB117 inhibits the reaction [sodium arsenite results in increased expression of TWIST1 protein] (PMID 38977090)
- WZB117 inhibits the reaction [4,6-dimorpholino-N-(4-nitrophenyl)-1,3,5-triazin-2-amine promotes the reaction [sodium arsenite results in increased expression of VIM protein]] (PMID 38977090)
- WZB117 inhibits the reaction [roxadustat promotes the reaction [sodium arsenite results in increased expression of VIM protein]] (PMID 38977090)
- WZB117 inhibits the reaction [sodium arsenite results in increased expression of VIM protein] (PMID 38977090)

Effects on cell and tissue processes:
- WZB117 inhibits the reaction [sodium arsenite results in increased cell population proliferation], in Ureter, Epithelial Cells, Cell Line, Transformed (PMID 38977090)
- WZB117 inhibits the reaction [4,6-dimorpholino-N-(4-nitrophenyl)-1,3,5-triazin-2-amine promotes the reaction [sodium arsenite results in increased wound healing, spreading of cells]], in Ureter, Epithelial Cells, Cell Line, Transformed (PMID 38977090)
- WZB117 inhibits the reaction [roxadustat promotes the reaction [sodium arsenite results in increased wound healing, spreading of cells]], in Ureter, Epithelial Cells, Cell Line, Transformed (PMID 38977090)
- WZB117 inhibits the reaction [sodium arsenite results in increased wound healing, spreading of cells], in Ureter, Epithelial Cells, Cell Line, Transformed (PMID 38977090)
